Pantothenic Acid (part 1 of 6)
Ovis aries, Comparative Toxicogenomics Database, MeSH D010205

Interactions in context:
- [[Biotin co-treated with Pantothenic Acid co-treated with INS protein co-treated with Dexamethasone co-treated with 1-Methyl-3-isobutylxanthine co-treated with Rosiglitazone] results in increased susceptibility to bisphenol A] which results in decreased expression of AAK1 mRNA (PMID 35504463)
- [[Biotin co-treated with Pantothenic Acid co-treated with INS protein co-treated with Dexamethasone co-treated with 1-Methyl-3-isobutylxanthine co-treated with Rosiglitazone] results in increased susceptibility to bisphenol A] which results in decreased expression of ABCA3 mRNA (PMID 35504463)
- [[Biotin co-treated with Pantothenic Acid co-treated with INS protein co-treated with Dexamethasone co-treated with 1-Methyl-3-isobutylxanthine co-treated with Rosiglitazone] results in increased susceptibility to bisphenol A] which results in increased expression of ABCA9 mRNA (PMID 35504463)
- [[Biotin co-treated with Pantothenic Acid co-treated with INS protein co-treated with Dexamethasone co-treated with 1-Methyl-3-isobutylxanthine co-treated with Rosiglitazone] results in increased susceptibility to bisphenol A] which results in decreased expression of ABCC3 mRNA (PMID 35504463)
- [[Biotin co-treated with Pantothenic Acid co-treated with INS protein co-treated with Dexamethasone co-treated with 1-Methyl-3-isobutylxanthine co-treated with Rosiglitazone] results in increased susceptibility to bisphenol A] which results in decreased expression of ABHD2 mRNA (PMID 35504463)
- [[Biotin co-treated with Pantothenic Acid co-treated with INS protein co-treated with Dexamethasone co-treated with 1-Methyl-3-isobutylxanthine co-treated with Rosiglitazone] results in increased susceptibility to bisphenol A] which results in decreased expression of ABL2 mRNA (PMID 35504463)
- [[Biotin co-treated with Pantothenic Acid co-treated with INS protein co-treated with Dexamethasone co-treated with 1-Methyl-3-isobutylxanthine co-treated with Rosiglitazone] results in increased susceptibility to bisphenol A] which results in decreased expression of ABLIM1 mRNA (PMID 35504463)
- [[Biotin co-treated with Pantothenic Acid co-treated with INS protein co-treated with Dexamethasone co-treated with 1-Methyl-3-isobutylxanthine co-treated with Rosiglitazone] results in increased susceptibility to bisphenol A] which results in decreased expression of ABLIM3 mRNA (PMID 35504463)
- [[Biotin co-treated with Pantothenic Acid co-treated with INS protein co-treated with Dexamethasone co-treated with 1-Methyl-3-isobutylxanthine co-treated with Rosiglitazone] results in increased susceptibility to bisphenol A] which results in decreased expression of ACP2 mRNA (PMID 35504463)
- [[Biotin co-treated with Pantothenic Acid co-treated with INS protein co-treated with Dexamethasone co-treated with 1-Methyl-3-isobutylxanthine co-treated with Rosiglitazone] results in increased susceptibility to bisphenol A] which results in decreased expression of ACSM3 mRNA (PMID 35504463)
- [[Biotin co-treated with Pantothenic Acid co-treated with INS protein co-treated with Dexamethasone co-treated with 1-Methyl-3-isobutylxanthine co-treated with Rosiglitazone] results in increased susceptibility to bisphenol A] which results in decreased expression of ACVR2B mRNA (PMID 35504463)
- [[Biotin co-treated with Pantothenic Acid co-treated with INS protein co-treated with Dexamethasone co-treated with 1-Methyl-3-isobutylxanthine co-treated with Rosiglitazone] results in increased susceptibility to bisphenol A] which results in decreased expression of ADAM18 mRNA (PMID 35504463)
- [[Biotin co-treated with Pantothenic Acid co-treated with INS protein co-treated with Dexamethasone co-treated with 1-Methyl-3-isobutylxanthine co-treated with Rosiglitazone] results in increased susceptibility to bisphenol A] which results in decreased expression of ADAMTS12 mRNA (PMID 35504463)
- [[Biotin co-treated with Pantothenic Acid co-treated with INS protein co-treated with Dexamethasone co-treated with 1-Methyl-3-isobutylxanthine co-treated with Rosiglitazone] results in increased susceptibility to bisphenol A] which results in decreased expression of ADAMTS9 mRNA (PMID 35504463)
- [[Biotin co-treated with Pantothenic Acid co-treated with INS protein co-treated with Dexamethasone co-treated with 1-Methyl-3-isobutylxanthine co-treated with Rosiglitazone] results in increased susceptibility to bisphenol A] which results in decreased expression of ADGRL1 mRNA (PMID 35504463)
- [[Biotin co-treated with Pantothenic Acid co-treated with INS protein co-treated with Dexamethasone co-treated with 1-Methyl-3-isobutylxanthine co-treated with Rosiglitazone] results in increased susceptibility to bisphenol A] which results in decreased expression of ADGRL2 mRNA (PMID 35504463)
- [[Biotin co-treated with Pantothenic Acid co-treated with INS protein co-treated with Dexamethasone co-treated with 1-Methyl-3-isobutylxanthine co-treated with Rosiglitazone] results in increased susceptibility to bisphenol A] which results in decreased expression of ADGRV1 mRNA (PMID 35504463)
- [[Biotin co-treated with Pantothenic Acid co-treated with INS protein co-treated with Dexamethasone co-treated with 1-Methyl-3-isobutylxanthine co-treated with Rosiglitazone] results in increased susceptibility to bisphenol A] which results in increased expression of ADIG mRNA (PMID 35504463)
- [[Biotin co-treated with Pantothenic Acid co-treated with INS protein co-treated with Dexamethasone co-treated with 1-Methyl-3-isobutylxanthine co-treated with Rosiglitazone] results in increased susceptibility to bisphenol A] which results in decreased expression of ADIRF mRNA (PMID 35504463)
- [[Biotin co-treated with Pantothenic Acid co-treated with INS protein co-treated with Dexamethasone co-treated with 1-Methyl-3-isobutylxanthine co-treated with Rosiglitazone] results in increased susceptibility to bisphenol A] which results in decreased expression of ADPRH mRNA (PMID 35504463)
- [[Biotin co-treated with Pantothenic Acid co-treated with INS protein co-treated with Dexamethasone co-treated with 1-Methyl-3-isobutylxanthine co-treated with Rosiglitazone] results in increased susceptibility to bisphenol A] which results in decreased expression of ADRA1A mRNA (PMID 35504463)
- [[Biotin co-treated with Pantothenic Acid co-treated with INS protein co-treated with Dexamethasone co-treated with 1-Methyl-3-isobutylxanthine co-treated with Rosiglitazone] results in increased susceptibility to bisphenol A] which results in decreased expression of AFDN mRNA (PMID 35504463)
- [[Biotin co-treated with Pantothenic Acid co-treated with INS protein co-treated with Dexamethasone co-treated with 1-Methyl-3-isobutylxanthine co-treated with Rosiglitazone] results in increased susceptibility to bisphenol A] which results in decreased expression of AFF2 mRNA (PMID 35504463)
- [[Biotin co-treated with Pantothenic Acid co-treated with INS protein co-treated with Dexamethasone co-treated with 1-Methyl-3-isobutylxanthine co-treated with Rosiglitazone] results in increased susceptibility to bisphenol A] which results in decreased expression of AFP mRNA (PMID 35504463)
- [[Biotin co-treated with Pantothenic Acid co-treated with INS protein co-treated with Dexamethasone co-treated with 1-Methyl-3-isobutylxanthine co-treated with Rosiglitazone] results in increased susceptibility to bisphenol A] which results in decreased expression of AGO3 mRNA (PMID 35504463)
- [[Biotin co-treated with Pantothenic Acid co-treated with INS protein co-treated with Dexamethasone co-treated with 1-Methyl-3-isobutylxanthine co-treated with Rosiglitazone] results in increased susceptibility to bisphenol A] which results in decreased expression of AGO4 mRNA (PMID 35504463)
- [[Biotin co-treated with Pantothenic Acid co-treated with INS protein co-treated with Dexamethasone co-treated with 1-Methyl-3-isobutylxanthine co-treated with Rosiglitazone] results in increased susceptibility to bisphenol A] which results in increased expression of AGPAT2 mRNA (PMID 35504463)
- [[Biotin co-treated with Pantothenic Acid co-treated with INS protein co-treated with Dexamethasone co-treated with 1-Methyl-3-isobutylxanthine co-treated with Rosiglitazone] results in increased susceptibility to bisphenol A] which results in increased expression of AGTR2 mRNA (PMID 35504463)
- [[Biotin co-treated with Pantothenic Acid co-treated with INS protein co-treated with Dexamethasone co-treated with 1-Methyl-3-isobutylxanthine co-treated with Rosiglitazone] results in increased susceptibility to bisphenol A] which results in decreased expression of AKAP12 mRNA (PMID 35504463)
- [[Biotin co-treated with Pantothenic Acid co-treated with INS protein co-treated with Dexamethasone co-treated with 1-Methyl-3-isobutylxanthine co-treated with Rosiglitazone] results in increased susceptibility to bisphenol A] which results in decreased expression of AKT3 mRNA (PMID 35504463)
- [[Biotin co-treated with Pantothenic Acid co-treated with INS protein co-treated with Dexamethasone co-treated with 1-Methyl-3-isobutylxanthine co-treated with Rosiglitazone] results in increased susceptibility to bisphenol A] which results in decreased expression of AMIGO2 mRNA (PMID 35504463)
- [[Biotin co-treated with Pantothenic Acid co-treated with INS protein co-treated with Dexamethasone co-treated with 1-Methyl-3-isobutylxanthine co-treated with Rosiglitazone] results in increased susceptibility to bisphenol A] which results in decreased expression of ANK3 mRNA (PMID 35504463)
- [[Biotin co-treated with Pantothenic Acid co-treated with INS protein co-treated with Dexamethasone co-treated with 1-Methyl-3-isobutylxanthine co-treated with Rosiglitazone] results in increased susceptibility to bisphenol A] which results in decreased expression of ANKRD12 mRNA (PMID 35504463)
- [[Biotin co-treated with Pantothenic Acid co-treated with INS protein co-treated with Dexamethasone co-treated with 1-Methyl-3-isobutylxanthine co-treated with Rosiglitazone] results in increased susceptibility to bisphenol A] which results in decreased expression of ANKRD29 mRNA (PMID 35504463)
- [[Biotin co-treated with Pantothenic Acid co-treated with INS protein co-treated with Dexamethasone co-treated with 1-Methyl-3-isobutylxanthine co-treated with Rosiglitazone] results in increased susceptibility to bisphenol A] which results in decreased expression of ANKRD44 mRNA (PMID 35504463)
- [[Biotin co-treated with Pantothenic Acid co-treated with INS protein co-treated with Dexamethasone co-treated with 1-Methyl-3-isobutylxanthine co-treated with Rosiglitazone] results in increased susceptibility to bisphenol A] which results in decreased expression of ANKS4B mRNA (PMID 35504463)
- [[Biotin co-treated with Pantothenic Acid co-treated with INS protein co-treated with Dexamethasone co-treated with 1-Methyl-3-isobutylxanthine co-treated with Rosiglitazone] results in increased susceptibility to bisphenol A] which results in decreased expression of APOA1 mRNA (PMID 35504463)
- [[Biotin co-treated with Pantothenic Acid co-treated with INS protein co-treated with Dexamethasone co-treated with 1-Methyl-3-isobutylxanthine co-treated with Rosiglitazone] results in increased susceptibility to bisphenol A] which results in decreased expression of ARHGAP23 mRNA (PMID 35504463)
- [[Biotin co-treated with Pantothenic Acid co-treated with INS protein co-treated with Dexamethasone co-treated with 1-Methyl-3-isobutylxanthine co-treated with Rosiglitazone] results in increased susceptibility to bisphenol A] which results in decreased expression of ARHGAP42 mRNA (PMID 35504463)
- [[Biotin co-treated with Pantothenic Acid co-treated with INS protein co-treated with Dexamethasone co-treated with 1-Methyl-3-isobutylxanthine co-treated with Rosiglitazone] results in increased susceptibility to bisphenol A] which results in decreased expression of ARL4C mRNA (PMID 35504463)
- [[Biotin co-treated with Pantothenic Acid co-treated with INS protein co-treated with Dexamethasone co-treated with 1-Methyl-3-isobutylxanthine co-treated with Rosiglitazone] results in increased susceptibility to bisphenol A] which results in decreased expression of ARRB1 mRNA (PMID 35504463)
- [[Biotin co-treated with Pantothenic Acid co-treated with INS protein co-treated with Dexamethasone co-treated with 1-Methyl-3-isobutylxanthine co-treated with Rosiglitazone] results in increased susceptibility to bisphenol A] which results in decreased expression of ARRDC2 mRNA (PMID 35504463)
- [[Biotin co-treated with Pantothenic Acid co-treated with INS protein co-treated with Dexamethasone co-treated with 1-Methyl-3-isobutylxanthine co-treated with Rosiglitazone] results in increased susceptibility to bisphenol A] which results in decreased expression of ASXL2 mRNA (PMID 35504463)
- [[Biotin co-treated with Pantothenic Acid co-treated with INS protein co-treated with Dexamethasone co-treated with 1-Methyl-3-isobutylxanthine co-treated with Rosiglitazone] results in increased susceptibility to bisphenol A] which results in decreased expression of ASXL3 mRNA (PMID 35504463)
- [[Biotin co-treated with Pantothenic Acid co-treated with INS protein co-treated with Dexamethasone co-treated with 1-Methyl-3-isobutylxanthine co-treated with Rosiglitazone] results in increased susceptibility to bisphenol A] which results in decreased expression of ATF7IP2 mRNA (PMID 35504463)
- [[Biotin co-treated with Pantothenic Acid co-treated with INS protein co-treated with Dexamethasone co-treated with 1-Methyl-3-isobutylxanthine co-treated with Rosiglitazone] results in increased susceptibility to bisphenol A] which results in decreased expression of ATP10A mRNA (PMID 35504463)
- [[Biotin co-treated with Pantothenic Acid co-treated with INS protein co-treated with Dexamethasone co-treated with 1-Methyl-3-isobutylxanthine co-treated with Rosiglitazone] results in increased susceptibility to bisphenol A] which results in decreased expression of ATP11A mRNA (PMID 35504463)
- [[Biotin co-treated with Pantothenic Acid co-treated with INS protein co-treated with Dexamethasone co-treated with 1-Methyl-3-isobutylxanthine co-treated with Rosiglitazone] results in increased susceptibility to bisphenol A] which results in decreased expression of ATP12A mRNA (PMID 35504463)
- [[Biotin co-treated with Pantothenic Acid co-treated with INS protein co-treated with Dexamethasone co-treated with 1-Methyl-3-isobutylxanthine co-treated with Rosiglitazone] results in increased susceptibility to bisphenol A] which results in decreased expression of ATP8B1 mRNA (PMID 35504463)
- [[Biotin co-treated with Pantothenic Acid co-treated with INS protein co-treated with Dexamethasone co-treated with 1-Methyl-3-isobutylxanthine co-treated with Rosiglitazone] results in increased susceptibility to bisphenol A] which results in decreased expression of ATRNL1 mRNA (PMID 35504463)
- [[Biotin co-treated with Pantothenic Acid co-treated with INS protein co-treated with Dexamethasone co-treated with 1-Methyl-3-isobutylxanthine co-treated with Rosiglitazone] results in increased susceptibility to bisphenol A] which results in decreased expression of ATXN1 mRNA (PMID 35504463)
- [[Biotin co-treated with Pantothenic Acid co-treated with INS protein co-treated with Dexamethasone co-treated with 1-Methyl-3-isobutylxanthine co-treated with Rosiglitazone] results in increased susceptibility to bisphenol A] which results in increased expression of AVPI1 mRNA (PMID 35504463)
- [[Biotin co-treated with Pantothenic Acid co-treated with INS protein co-treated with Dexamethasone co-treated with 1-Methyl-3-isobutylxanthine co-treated with Rosiglitazone] results in increased susceptibility to bisphenol A] which results in decreased expression of B3GNT5 mRNA (PMID 35504463)
- [[Biotin co-treated with Pantothenic Acid co-treated with INS protein co-treated with Dexamethasone co-treated with 1-Methyl-3-isobutylxanthine co-treated with Rosiglitazone] results in increased susceptibility to bisphenol A] which results in decreased expression of BBX mRNA (PMID 35504463)
- [[Biotin co-treated with Pantothenic Acid co-treated with INS protein co-treated with Dexamethasone co-treated with 1-Methyl-3-isobutylxanthine co-treated with Rosiglitazone] results in increased susceptibility to bisphenol A] which results in decreased expression of BCAT1 mRNA (PMID 35504463)
- [[Biotin co-treated with Pantothenic Acid co-treated with INS protein co-treated with Dexamethasone co-treated with 1-Methyl-3-isobutylxanthine co-treated with Rosiglitazone] results in increased susceptibility to bisphenol A] which results in decreased expression of BCL7A mRNA (PMID 35504463)
- [[Biotin co-treated with Pantothenic Acid co-treated with INS protein co-treated with Dexamethasone co-treated with 1-Methyl-3-isobutylxanthine co-treated with Rosiglitazone] results in increased susceptibility to bisphenol A] which results in decreased expression of BEND7 mRNA (PMID 35504463)
- [[Biotin co-treated with Pantothenic Acid co-treated with INS protein co-treated with Dexamethasone co-treated with 1-Methyl-3-isobutylxanthine co-treated with Rosiglitazone] results in increased susceptibility to bisphenol A] which results in decreased expression of BHLHE40 mRNA (PMID 35504463)
- [[Biotin co-treated with Pantothenic Acid co-treated with INS protein co-treated with Dexamethasone co-treated with 1-Methyl-3-isobutylxanthine co-treated with Rosiglitazone] results in increased susceptibility to bisphenol A] which results in decreased expression of BICD1 mRNA (PMID 35504463)
- [[Biotin co-treated with Pantothenic Acid co-treated with INS protein co-treated with Dexamethasone co-treated with 1-Methyl-3-isobutylxanthine co-treated with Rosiglitazone] results in increased susceptibility to bisphenol A] which results in decreased expression of BMPR2 mRNA (PMID 35504463)
- [[Biotin co-treated with Pantothenic Acid co-treated with INS protein co-treated with Dexamethasone co-treated with 1-Methyl-3-isobutylxanthine co-treated with Rosiglitazone] results in increased susceptibility to bisphenol A] which results in decreased expression of BNC2 mRNA (PMID 35504463)
- [[Biotin co-treated with Pantothenic Acid co-treated with INS protein co-treated with Dexamethasone co-treated with 1-Methyl-3-isobutylxanthine co-treated with Rosiglitazone] results in increased susceptibility to bisphenol A] which results in decreased expression of BNIP3 mRNA (PMID 35504463)
- [[Biotin co-treated with Pantothenic Acid co-treated with INS protein co-treated with Dexamethasone co-treated with 1-Methyl-3-isobutylxanthine co-treated with Rosiglitazone] results in increased susceptibility to bisphenol A] which results in decreased expression of BRAF mRNA (PMID 35504463)
- [[Biotin co-treated with Pantothenic Acid co-treated with INS protein co-treated with Dexamethasone co-treated with 1-Methyl-3-isobutylxanthine co-treated with Rosiglitazone] results in increased susceptibility to bisphenol A] which results in decreased expression of BTBD3 mRNA (PMID 35504463)
- [[Biotin co-treated with Pantothenic Acid co-treated with INS protein co-treated with Dexamethasone co-treated with 1-Methyl-3-isobutylxanthine co-treated with Rosiglitazone] results in increased susceptibility to bisphenol A] which results in decreased expression of C15H11ORF42 mRNA (PMID 35504463)
- [[Biotin co-treated with Pantothenic Acid co-treated with INS protein co-treated with Dexamethasone co-treated with 1-Methyl-3-isobutylxanthine co-treated with Rosiglitazone] results in increased susceptibility to bisphenol A] which results in decreased expression of C1H21ORF91 mRNA (PMID 35504463)
- [[Biotin co-treated with Pantothenic Acid co-treated with INS protein co-treated with Dexamethasone co-treated with 1-Methyl-3-isobutylxanthine co-treated with Rosiglitazone] results in increased susceptibility to bisphenol A] which results in decreased expression of CADM2 mRNA (PMID 35504463)
- [[Biotin co-treated with Pantothenic Acid co-treated with INS protein co-treated with Dexamethasone co-treated with 1-Methyl-3-isobutylxanthine co-treated with Rosiglitazone] results in increased susceptibility to bisphenol A] which results in decreased expression of CAMTA1 mRNA (PMID 35504463)
- [[Biotin co-treated with Pantothenic Acid co-treated with INS protein co-treated with Dexamethasone co-treated with 1-Methyl-3-isobutylxanthine co-treated with Rosiglitazone] results in increased susceptibility to bisphenol A] which results in decreased expression of CARD11 mRNA (PMID 35504463)
- [[Biotin co-treated with Pantothenic Acid co-treated with INS protein co-treated with Dexamethasone co-treated with 1-Methyl-3-isobutylxanthine co-treated with Rosiglitazone] results in increased susceptibility to bisphenol A] which results in increased expression of CAV1 mRNA (PMID 35504463)
- [[Biotin co-treated with Pantothenic Acid co-treated with INS protein co-treated with Dexamethasone co-treated with 1-Methyl-3-isobutylxanthine co-treated with Rosiglitazone] results in increased susceptibility to bisphenol A] which results in increased expression of CAV2 mRNA (PMID 35504463)
- [[Biotin co-treated with Pantothenic Acid co-treated with INS protein co-treated with Dexamethasone co-treated with 1-Methyl-3-isobutylxanthine co-treated with Rosiglitazone] results in increased susceptibility to bisphenol A] which results in increased expression of CAVIN2 mRNA (PMID 35504463)
- [[Biotin co-treated with Pantothenic Acid co-treated with INS protein co-treated with Dexamethasone co-treated with 1-Methyl-3-isobutylxanthine co-treated with Rosiglitazone] results in increased susceptibility to bisphenol A] which results in decreased expression of CBL mRNA (PMID 35504463)
- [[Biotin co-treated with Pantothenic Acid co-treated with INS protein co-treated with Dexamethasone co-treated with 1-Methyl-3-isobutylxanthine co-treated with Rosiglitazone] results in increased susceptibility to bisphenol A] which results in decreased expression of CBLN2 mRNA (PMID 35504463)
- [[Biotin co-treated with Pantothenic Acid co-treated with INS protein co-treated with Dexamethasone co-treated with 1-Methyl-3-isobutylxanthine co-treated with Rosiglitazone] results in increased susceptibility to bisphenol A] which results in decreased expression of CCDC30 mRNA (PMID 35504463)
- [[Biotin co-treated with Pantothenic Acid co-treated with INS protein co-treated with Dexamethasone co-treated with 1-Methyl-3-isobutylxanthine co-treated with Rosiglitazone] results in increased susceptibility to bisphenol A] which results in increased expression of CCDC8 mRNA (PMID 35504463)
- [[Biotin co-treated with Pantothenic Acid co-treated with INS protein co-treated with Dexamethasone co-treated with 1-Methyl-3-isobutylxanthine co-treated with Rosiglitazone] results in increased susceptibility to bisphenol A] which results in decreased expression of CCDC80 mRNA (PMID 35504463)
- [[Biotin co-treated with Pantothenic Acid co-treated with INS protein co-treated with Dexamethasone co-treated with 1-Methyl-3-isobutylxanthine co-treated with Rosiglitazone] results in increased susceptibility to bisphenol A] which results in decreased expression of CCDC88C mRNA (PMID 35504463)
- [[Biotin co-treated with Pantothenic Acid co-treated with INS protein co-treated with Dexamethasone co-treated with 1-Methyl-3-isobutylxanthine co-treated with Rosiglitazone] results in increased susceptibility to bisphenol A] which results in decreased expression of CD14 mRNA (PMID 35504463)
- [[Biotin co-treated with Pantothenic Acid co-treated with INS protein co-treated with Dexamethasone co-treated with 1-Methyl-3-isobutylxanthine co-treated with Rosiglitazone] results in increased susceptibility to bisphenol A] which results in decreased expression of CD37 mRNA (PMID 35504463)
- [[Biotin co-treated with Pantothenic Acid co-treated with INS protein co-treated with Dexamethasone co-treated with 1-Methyl-3-isobutylxanthine co-treated with Rosiglitazone] results in increased susceptibility to bisphenol A] which results in decreased expression of CD53 mRNA (PMID 35504463)
- [[Biotin co-treated with Pantothenic Acid co-treated with INS protein co-treated with Dexamethasone co-treated with 1-Methyl-3-isobutylxanthine co-treated with Rosiglitazone] results in increased susceptibility to bisphenol A] which results in decreased expression of CD68 mRNA (PMID 35504463)
- [[Biotin co-treated with Pantothenic Acid co-treated with INS protein co-treated with Dexamethasone co-treated with 1-Methyl-3-isobutylxanthine co-treated with Rosiglitazone] results in increased susceptibility to bisphenol A] which results in decreased expression of CDC42BPA mRNA (PMID 35504463)
- [[Biotin co-treated with Pantothenic Acid co-treated with INS protein co-treated with Dexamethasone co-treated with 1-Methyl-3-isobutylxanthine co-treated with Rosiglitazone] results in increased susceptibility to bisphenol A] which results in decreased expression of CDH16 mRNA (PMID 35504463)
- [[Biotin co-treated with Pantothenic Acid co-treated with INS protein co-treated with Dexamethasone co-treated with 1-Methyl-3-isobutylxanthine co-treated with Rosiglitazone] results in increased susceptibility to bisphenol A] which results in decreased expression of CDK6 mRNA (PMID 35504463)
- [[Biotin co-treated with Pantothenic Acid co-treated with INS protein co-treated with Dexamethasone co-treated with 1-Methyl-3-isobutylxanthine co-treated with Rosiglitazone] results in increased susceptibility to bisphenol A] which results in decreased expression of CDKL2 mRNA (PMID 35504463)
- [[Biotin co-treated with Pantothenic Acid co-treated with INS protein co-treated with Dexamethasone co-treated with 1-Methyl-3-isobutylxanthine co-treated with Rosiglitazone] results in increased susceptibility to bisphenol A] which results in decreased expression of CDKL5 mRNA (PMID 35504463)
- [[Biotin co-treated with Pantothenic Acid co-treated with INS protein co-treated with Dexamethasone co-treated with 1-Methyl-3-isobutylxanthine co-treated with Rosiglitazone] results in increased susceptibility to bisphenol A] which results in decreased expression of CDYL2 mRNA (PMID 35504463)
- [[Biotin co-treated with Pantothenic Acid co-treated with INS protein co-treated with Dexamethasone co-treated with 1-Methyl-3-isobutylxanthine co-treated with Rosiglitazone] results in increased susceptibility to bisphenol A] which results in decreased expression of CELSR2 mRNA (PMID 35504463)
